Pathway figure: Proposed model for effect of GNE mutation on actin dynamics and cell migration
Paper: Altered Actin Dynamics in Cell Migration of GNE Mutant Cells. Shamulailatpam Shreedarshanee Devi, et al. Front Cell Dev Biol. 2021;9:603742. PMC8012676, F9
Possible Homo sapiens genes, matched automatically to the figure's text: SRC, GNE, RHOA

Caption: Proposed model for effect of GNE mutation on actin dynamics and cell migration. The figure shows that GNE is involved in integrin signaling pathway leading to regulation of cell migration. GNE interacts with α-actinin and localized in the focal adhesion complex where it regulates the activation of RhoA. RhoA activates its downstream signaling molecule leading to regulation of Cofilin, the actin severing molecule. The active turnover of actin filament by Cofilin fuels the G-actin pool required for actin polymerization and cell migration. In GNE mutant cells, the activity of RhoA is upregulated, which leads to downregulation of active Cofilin. The downregulation in Cofilin activity changes the dynamic of actin, resulting in low turnover of the actin and slow cell migration.
